Carbon fixation in photosynthetic organisms in Thermotoga sp. RQ7
Subsystem of Gautam2020-Metabolic network of Thermotoga sp. Strain RQ7 (BioModels BIOMD0000001092), a genome-scale metabolic model of Thermotoga sp. RQ7. It holds 9 reactions and 10 genes.
The model assigns no subsystems; reactions are grouped by the KEGG pathway of their KEGG reaction, so a group may be only a fragment of its pathway.

reaction | equation | compartment | EC | gene rule | PMID
Aspartate transaminase | 2_Oxoglutarate + L-Aspartate <-> L-Glutamate + Oxaloacetate | cytosol | 2.6.1.1 | TRQ7_RS05770 or TRQ7_RS07945 or TRQ7_RS08530 | -
Malate dehydrogenase | L_Malate + NAD <-> H + NADH; Nicotinamide adenine dinucleotide - reduced + Oxaloacetate | cytosol | 1.1.1.37, 1.1.1.299 | TRQ7_RS05350 | -
D glyceraldehyde 3 phosphate NAD oxidoreductase phosphorylating c | Phosphate + NAD + Glyceraldehyde3_phosphate <-> H + NADH; Nicotinamide adenine dinucleotide - reduced + 1 3 Bisphospho D glycerate | cytosol | 1.2.1.12, 1.2.1.59 | TRQ7_RS01220 | -
ATP 3 phospho D glycerate 1 phosphotransferase c | ATP + 3_Phosphoglycerate <-> ADP + 1 3 Bisphospho D glycerate | cytosol | 2.7.2.3 | TRQ7_RS01215 | -
D fructose 1 6 bisphosphate D glyceraldehyde 3 phosphate lyase glycerone phosphate forming c | D fructose 1 6 bisphosphate <-> Glycerone_phosphate + Glyceraldehyde3_phosphate | cytosol | 4.1.2.13 | TRQ7_RS03265 | -
Triose-phosphate isomerase | Glycerone_phosphate <-> Glyceraldehyde3_phosphate | cytosol | 5.3.1.1 | TRQ7_RS01215 | -
Ribulose 5-phosphate 3-epimerase | D Ribulose5 phosphate <-> D Xylulose5 phosphate | cytosol | 5.1.3.1 | TRQ7_RS05870 | -
Malic enzyme (NAD) | L_Malate + NAD -> CO2 + NADH; Nicotinamide adenine dinucleotide - reduced + Pyruvate | cytosol | 1.1.1.38, 1.1.1.39 | TRQ7_RS02065 | -
Pyruvate,phosphate dikinase | ATP + Phosphate + Pyruvate -> AMP + H + Phosphoenolpyruvate + Diphosphate | cytosol | 2.7.9.1 | TRQ7_RS03475 | -